Organism: Anaeromyxobacter dehalogenans (strain ATCC BAA-258 / DSM 21875 / 2CP-1)

Member: Glycogen synthase, gene glgA (A2cp1_0153), UniProt B8J8R4, EC 2.4.1.21
  [(1->4)-alpha-D-glucosyl](n) + ADP-alpha-D-glucose = [(1->4)-alpha-D-glucosyl](n+1) + ADP + H(+) [RHEA:18189]
  Function: Synthesizes alpha-1,4-glucan chains using ADP-glucose.
  Evidence for the pathway: by sequence model
Member: Glucose-1-phosphate adenylyltransferase, gene glgC (A2cp1_0118), UniProt B8J7Y5, EC 2.7.7.27
  alpha-D-glucose 1-phosphate + ATP + H(+) = ADP-alpha-D-glucose + diphosphate [RHEA:12120]
  Evidence for the pathway: by sequence model

Pathway: glycogen biosynthesis (glycan biosynthesis) in Anaeromyxobacter dehalogenans (strain ATCC BAA-258 / DSM 21875 / 2CP-1).
